NUP153: innate immunity interactions
Curated in InnateDB. Organism: Homo sapiens.

NUP153 physically interacts with STAT1 (physical interaction). far western blotting, PMID 15210729